Regulon: CcpA regulon
Organism: Streptococcus equi subsp. zooepidemicus MGCS10565
Source: RegPrecise 3
Regulator type: Transcription factor
Size: 144 genes in 52 operons
Method: comparative genomics reconstruction; positions are relative to the first gene's start codon
Biological process: Global catabolite repression
Effector: Fructose-1,6-bisphosphate; HPr, phosphocarrier protein
Regulator family: LacI
Regulator locus tag: Sez_1410
Regulog: CcpA - Streptococcaceae

Regulated operons:
Operon celX-celY-celZ
  Site: ATGTAAACGATTACAA at -85 (score 4.9)
  celX (Sez_1811): Cellobiose-specific PTS system, IIA component (EC 2.7.1.69)
  celY (Sez_1810): Cellobiose-specific PTS system, cellobiose-specific IIB component (EC 2.7.1.69)
  celZ (Sez_1809): Cellobiose-specific PTS system, IIC component (EC 2.7.1.69)
Operon yvaA-glcK-yvaB
  Site: CAGAAAGCGATTGCAT at -60 (score 4.2)
  yvaA (Sez_0586): Bacterial conserved protein of unknown function (DUF910) family
  glcK (Sez_0587): Glucokinase (EC 2.7.1.2)
  yvaB (Sez_0588): Rhodanese-like domain protein
Operon celQ
  Site: TTGTCAACGTTTTCAG at -70 (score 4.4)
  celQ (Sez_1431): Predicted cellobiose repressor, ROK family
Operon yhcR
  Site: TTTTAAACGTTTTCAG at -135 (score 4.6)
  yhcR (Sez_1088): 5'-nucleotidase (EC 3.1.3.5)
Operon drrA-drrB-drrC
  Site: ACGAAAGCGATTGCAT at -156 (score 4)
  drrA (Sez_1404): Daunorubicin resistance ATP-binding protein drrA
  drrB (Sez_1403): Daunorubicin resistance transmembrane protein drrB
  drrC (Sez_1402): Daunorubicin resistance transmembrane protein drrC
Operon SDEG_1360
  Site: TTGACAGCGTTTTCTT at -45 (score 4.7)
  SDEG_1360 (Sez_0692): Hydrolase, haloacid dehalogenase-like family
Operon acoA-acoB
  Sites: TTAAAAAAGCTTTTAT at -90 (score 3.9); AAGAAAGCGATTAAAA at -67 (score 4.5)
  acoA (Sez_1222): Acetoin dehydrogenase E1 component alpha-subunit (EC 1.2.4.-)
  acoB (Sez_1221): Acetoin dehydrogenase E1 component beta-subunit (EC 1.2.4.-)
Operon phnA
  Site: ATGATAACGTATTCAT at -81 (score 4.5)
  phnA (Sez_0885): Zn-ribbon-containing protein involved in phosphonate metabolism
Operon typA
  Site: TTGAAAACATTTACAA at -75 (score 4.6)
  typA (Sez_0589): GTP-binding protein TypA/BipA
Operon pfk-pyk
  Sites: TTGAAAACGGTTTTTC at -100 (score 3.9); ATAAAAACGTTAAATT at -36 (score 4)
  pfk (Sez_0881): 6-phosphofructokinase (EC 2.7.1.11)
  pyk (Sez_0882): Pyruvate kinase (EC 2.7.1.40)
Operon rheA
  Sites: ATAAAAACACTTTCAT at -135 (score 4.5); ATTAAAAGGTTTATAA at -53 (score 4)
  rheA (Sez_0646): Cold-shock DEAD-box protein A
Operon araR-hylZ-bglB
  Site: TAGAAAAGGTTTACAA at -55 (score 4.5)
  araR (Sez_1508): Arabinoside utilization transcriptional regulator AraR, GntR family
  hylZ (Sez_1507): Hyaluronoglucosaminidase (EC 3.2.1.35)
  bglB (Sez_1506): Beta-glucosidase (EC 3.2.1.21)
Operon manL-manM-manN-manO
  Site: GTGAAAACGTTTTAAA at -131 (score 4.4)
  manL (Sez_0423): PTS system, mannose-specific IIAB components
  manM (Sez_0422): PTS system, mannose-specific IIC component (EC 2.7.1.69)
  manN (Sez_0421): PTS system, mannose-specific IID component (EC 2.7.1.69)
  manO (Sez_0420): Putative regulator of the mannose operon, ManO
Operon lacR2
  Site: TGTTAATCGTTTACAA at -159 (score 4)
  lacR2 (Sez_0452): Lactose phosphotransferase system transcriptional regulator LacR, DeoR family
Operon ackA
  Site: CAGAAAACGATTTCAA at -28 (score 4.6)
  ackA (Sez_0124): Acetate kinase (EC 2.7.2.1)
Operon cas3-cas5-cas8c-cas7-cas4-cas1-cas2
  Site: ATGTATGCGTTTACAT at -88 (score 4.7)
  cas3 (Sez_0548): CRISPR-associated helicase Cas3
  cas5 (Sez_0549): CRISPR/Cas system-associated RAMP superfamily protein Cas5
  cas8c (Sez_0550): CRISPR/Cas system-associated protein Cas8c
  cas7 (Sez_0551): CRISPR/Cas system-associated RAMP superfamily protein Cas7
  cas4 (Sez_0552): CRISPR-associated RecB family exonuclease Cas4
  cas1 (Sez_0553): CRISPR/Cas system-associated protein Cas1
  cas2 (Sez_0554): CRISPR/Cas system-associated protein Cas2
Operon malX-dexC-amyA-malC
  Site: CTGTAAGCGATTGCAT at -190 (score 4.3)
  malX (Sez_1266): Maltose/maltodextrin ABC transporter, substrate-binding protein
  dexC (Sez_1265): Neopullulanase (EC 3.2.1.135)
  amyA (Sez_1264): Cyclodextrin glucanotransferase( EC:2.4.1.19 )
  malC (Sez_1263): Maltose/maltodextrin ABC transporter, permease protein 1
Operon yjbM-ppnK-yjbO
  Site: TTGTATTCGATTTCTA at -120 (score 4.1)
  yjbM (Sez_1045): GTP pyrophosphokinase (EC 2.7.6.5)
  ppnK (Sez_1044): Predicted inorganic polyphosphate/ATP-NAD kinase
  yjbO (Sez_1043): Similar to ribosomal large subunit pseudouridine synthase D, Bacillus subtilis YjbO type
Operon sorD-srlM-srlR-srlA-srlE-srlB
  Site: TTGTAAGCGTTTTATA at -50 (score 4.8)
  sorD (Sez_0204): Sorbitol-6-phosphate 2-dehydrogenase (EC 1.1.1.140)
  srlM (Sez_0205): Sorbitol operon transcription regulator
  srlR (Sez_0206): Glucitol operon activator protein
  srlA (Sez_0207): Glucitol/sorbitol-specific PTS system, IIC component (EC 2.7.1.69)
  srlE (Sez_0208): Glucitol/sorbitol-specific PTS system, IIBC components (EC 2.7.1.69)
  srlB (Sez_0209): Glucitol/sorbitol-specific PTS system, IIA component (EC 2.7.1.69)
Operon hylD-ugl-hylE-hylF-hylG
  Site: TTGAAAGCGCTACAAT at -54 (score 4.3)
  hylD (Sez_1304): PTS system, hyaluronate-oligosaccharide-specific IIA component (EC 2.7.1.69)
  ugl (Sez_1305): Unsaturated glucuronyl hydrolase (EC 3.2.1.-)
  hylE (Sez_1306): PTS system, hyaluronate-oligosaccharide-specific IIB component (EC 2.7.1.69)
  hylF (Sez_1307): PTS system, hyaluronate-oligosaccharide-specific IIC component (EC 2.7.1.69)
  hylG (Sez_1308): PTS system, hyaluronate-oligosaccharide-specific IID component (EC 2.7.1.69)
Operon celR-celB2-celA2-SPy1322-celD2
  Site: AAGAAAGCGTTTTCTA at -31 (score 5.1)
  celR (Sez_1282): Cellobiose utilization transcriptional regulator CelR, BglG family
  celB2 (Sez_1281): Cellobiose-specific PTS, component EIIB
  celA2 (Sez_1280): Cellobiose-specific PTS, component EIIA
  SPy1322 (Sez_1279): Conserved hypothetical protein
  celD2 (Sez_1278): Cellobiose-specific PTS, component EIIC
Operon SP_0238-SP_0238
  Site: TAATAAACGGTATCAA at -144 (score 4)
  SP_0238 (Sez_0395): Predicted transcriptional regulator, ACT family
  SP_0238 (Sez_0396): Glycerol-3-phosphate dehydrogenase homolog (EC 1.1.1.94)
Operon fbaA
  Site: GAGAAAACGCTTTAAG at -19 (score 4)
  fbaA (Sez_1717): Fructose-bisphosphate aldolase class II (EC 4.1.2.13)
Operon ptsG-rgfB
  Site: AAGAAAACGCTTTACA at -158 (score 4.4)
  ptsG (Sez_1783): PTS system glucose-specific EIICBA component (EC 2.7.1.69)
  rgfB (Sez_1782): Exodeoxyribonuclease III (EC 3.1.11.2)
Operon eda2-uxaC-uxuA-kduD
  Site: AAGACAACGGTTTCAT at -32 (score 4.4)
  eda2 (Sez_0688): 4-Hydroxy-2-oxoglutarate aldolase (EC 4.1.3.16) / 2-dehydro-3-deoxyphosphogluconate aldolase (EC 4.1.2.14)
  uxaC (Sez_0689): Uronate isomerase (EC 5.3.1.12)
  uxuA (Sez_0690): Mannonate dehydratase (EC 4.2.1.8)
  kduD (Sez_0691): D-mannonate oxidoreductase (EC 1.1.1.57)
Operon nanE-nanU-nanV-nanW-yjgK-SPy0256-nanA-nanK
  Sites: CTGAATACGTTTTCAA at -142 (score 4.6); TTGAAAACGCTTTAAT at -72 (score 5.1)
  nanE (Sez_0245): N-acetylmannosamine-6-phosphate 2-epimerase (EC 5.1.3.9)
  nanU (Sez_0246): N-acetylneuraminate ABC transporter, substrate-binding protein
  nanV (Sez_0247): N-acetylneuraminate ABC transporter, permease protein 1
  nanW (Sez_0248): N-acetylneuraminate ABC transporter, permease protein 2
  yjgK (Sez_0249): Conserved hypothetical protein
  SPy0256 (Sez_0250): Conserved hypothetical protein
  nanA (Sez_0251): N-acetylneuraminate lyase (EC 4.1.3.3)
  nanK (Sez_0252): N-acetylmannosamine kinase (EC 2.7.1.60)
Operon nanE-nanP-nanP
  Site: TTGAAAGTGTTTTAAT at -72 (score 4.5)
  nanE (Sez_0241): N-acetylmannosamine-6-phosphate 2-epimerase (EC 5.1.3.9)
  nanP (Sez_0242): PTS system, N-acetylglucosamine-specific IIABC component (EC 2.7.1.69)
  nanP (Sez_0243): PTS system, N-acetylglucosamine-specific IIABC component (EC 2.7.1.69)
Operon fdhC
  Site: CTGAAAGTGCTTGCAT at -51 (score 4.1)
  fdhC (Sez_0639): Predicted formate transporter
Operon ccpA
  Sites: TTGAAAACTTTTTCAA at -105 (score 4.6); TTGAAAGTGGTTACAA at -72 (score 4.3)
  ccpA (Sez_1410): Carbon catabolism global transcriptional regulator CcpA, LacI family
Operon malE-malF-malG
  Site: CTGCAAGCGGTTGCAT at -56 (score 3.9)
  malE (Sez_1257): Maltose/maltodextrin ABC transporter, substrate-binding protein
  malF (Sez_1258): Maltose/maltodextrin ABC transporter, permease protein 1
  malG (Sez_1259): Maltose/maltodextrin ABC transporter, permease protein 2
Operon rbsR-rbsK-rbsD-rbsA-rbsC-rbsB
  Site: TAGAAAACGGTTACAA at -60 (score 4.8)
  rbsR (Sez_0468): Ribose utilization transcriptional regulator, LacI family
  rbsK (Sez_0469): Ribokinase (EC 2.7.1.15)
  rbsD (Sez_0470): Ribose ABC transport system, high affinity permease RbsD (TC 3.A.1.2.1)
  rbsA (Sez_0471): Ribose ABC transport system, ATP-binding protein RbsA (TC 3.A.1.2.1)
  rbsC (Sez_0472): Ribose ABC transport system, permease protein RbsC (TC 3.A.1.2.1)
  rbsB (Sez_0473): Ribose ABC transport system, periplasmic ribose-binding protein RbsB (TC 3.A.1.2.1)
Operon citN
  Site: TTGCGAACGCTTTCAT at -54 (score 4.4)
  citN (Sez_0988): Mg2+/citrate complex secondary transporter
Operon raiA
  Site: AAGAAAGCGTTTTAAA at -36 (score 4.9)
  raiA (Sez_1545): Ribosome-associated protein Y
Operon glpK
  Site: TAGAAAGCGCTTGCTA at -59 (score 4.6)
  glpK (Sez_1603): Glycerol kinase (EC 2.7.1.30)
Operon rpiA-deoB-punA
  Site: AAGTTTGCGCTTTCAT at -61 (score 4.3)
  rpiA (Sez_1165): Ribose 5-phosphate isomerase A (EC 5.3.1.6)
  deoB (Sez_1164): Phosphopentomutase (EC 5.4.2.7)
  punA (Sez_1163): Purine nucleoside phosphorylase (EC 2.4.2.1)
Operon pgm
  Site: ATGAAAGCGGTTAAAA at 0 (score 4.7)
  pgm (Sez_0941): Phosphoglucomutase (EC 5.4.2.2)
Operon adhB1
  Site: TTGTAAACGGTTGCAA at -56 (score 4.5)
  adhB1 (Sez_0046): Alcohol dehydrogenase (EC 1.1.1.1)
Operon atoB-atoD-atoA-bdhA-bdhP
  Sites: TTGCAAACGCTTTTAG at -80 (score 4.2); TAGAAAGCGCTTTCTA at -39 (score 5.1)
  atoB (Sez_1437): 3-ketoacyl-CoA thiolase (EC 2.3.1.16) / Acetyl-CoA acetyltransferase (EC 2.3.1.9)
  atoD (Sez_1436): Butyrate-acetoacetate CoA-transferase subunit A (EC 2.8.3.9)
  atoA (Sez_1435): Butyrate-acetoacetate CoA-transferase subunit B (EC 2.8.3.9)
  bdhA (Sez_1434): D-beta-hydroxybutyrate dehydrogenase (EC 1.1.1.30)
  bdhP (Sez_1433): D-beta-hydroxybutyrate permease
Operon adh
  Site: ATGTAATCGATTACAT at -43 (score 4.7)
  adh (Sez_0045): Alcohol dehydrogenase, Zn-dependent (EC 1.1.1.1)
Operon ptsH-ptsI
  Sites: AAGAAAACTGTTTCAT at -136 (score 4.2); TTGTAAGGGTTATCAT at -58 (score 4.3)
  ptsH (Sez_0764): Phosphotransferase system, HPr-related protein
  ptsI (Sez_0765): Phosphoenolpyruvate-protein kinase, PTS system component (EC 2.7.3.9)
Operon pflA
  Site: GTAAAACCGTTTACAA at -32 (score 4)
  pflA (Sez_1625): Pyruvate formate-lyase activating enzyme (EC 1.97.1.4)
Operon licT-bglP-bglP-bglH
  Site: ATGAAAACGTTATTAG at -174 (score 4.3)
  licT (Sez_1377): Beta-glucoside bgl operon transcriptional antiterminator, BglG family
  bglP (Sez_1376): Beta-glucoside-specific PTS system, IIBCA component (EC 2.7.1.69)
  bglP (Sez_1375): Beta-glucoside-specific PTS system, IIBCA component (EC 2.7.1.69)
  bglH (Sez_1374): 6-phospho-beta-glucosidase (EC 3.2.1.86)
Operon fruR-fruB-fruA
  Site: CTGTAAACGATTTCAG at -62 (score 4.4)
  fruR (Sez_1106): Fructose utilization transcriptional regulator FruR, DeoR family
  fruB (Sez_1105): 1-phosphofructokinase (EC 2.7.1.56)
  fruA (Sez_1104): Fructose-specific PTS system, IIABC component (EC 2.7.1.69)
Operon ptsA-ptsB-ptsC-ptsD
  Site: TTAAAAACGTTTTCAT at -16 (score 5)
  ptsA (Sez_1187): Predicted mannose/fructose-specific PTS system, IIA component
  ptsB (Sez_1186): Predicted mannose/fructose-specific PTS system, IIB component
  ptsC (Sez_1185): Predicted mannose/fructose-specific PTS system, IIC component
  ptsD (Sez_1184): Predicted mannose/fructose-specific PTS system, IID component
Operon uidB-kdgK2-uidA-uidR
  Site: AATAAAACGCTTACAC at -48 (score 4.2)
  uidB (Sez_0684): Glucuronide permease
  kdgK2 (Sez_0685): 2-dehydro-3-deoxygluconate kinase (EC 2.7.1.45)
  uidA (Sez_0686): Beta-glucuronidase (EC 3.2.1.31)
  uidR (Sez_0687): Transcriptional regulator, GntR family
Operon sagA-sagB-sagC-sagD-sagE-sagF-sagG-sagH-sagI
  Site: AAGAAAGCATTTACAT at -209 (score 4.5)
  sagA (Sez_0490): Streptolysin S precursor
  sagB (Sez_0491): Streptolysin S biosynthesis protein
  sagC (Sez_0492): Streptolysin S biosynthesis protein
  sagD (Sez_0493): Streptolysin S biosynthesis protein
  sagE (Sez_0494): Streptolysin S putative self-immunity protein
  sagF (Sez_0495): Streptolysin S biosynthesis protein
  sagG (Sez_0496): Streptolysin S export ABC trasporter, ATP-binding protein
  sagH (Sez_0497): Streptolysin S export ABC trasporter, permease protein 1
  sagI (Sez_0498): Streptolysin S export ABC trasporter, permease protein 2
Operon coaA
  Site: TTGAAATGGTTTACAA at -223 (score 4.4)
  coaA (Sez_0931): Pantothenate kinase (EC 2.7.1.33)
Operon sgaT-sgaB-sgaC-sgaH-sgaU-sgaE
  Site: TTTAAAACGCTTACAT at -76 (score 5)
  sgaT (Sez_0168): Ascorbate-specific PTS system, IIC component
  sgaB (Sez_0169): Ascorbate-specific PTS system, IIB component (EC 2.7.1.69)
  sgaC (Sez_0170): Ascorbate-specific PTS system, IIA component (EC 2.7.1.-)
  sgaH (Sez_0171): 3-keto-L-gulonate 6-phosphate decarboxylase (EC 4.1.1.85)
  sgaU (Sez_0172): L-xylulose 5-phosphate 3-epimerase (EC 5.1.3.-)
  sgaE (Sez_0173): L-ribulose-5-phosphate 4-epimerase (EC 5.1.3.4)
Operon SPy1339
  Site: CTGTAAGCCCTTAATA at -44 (score 3.8)
  SPy1339 (Sez_1291): Dihydrolipoamide acyltransferase
Operon pulA
  Site: AAGAAAACGATTGCAC at -75 (score 3.9)
  pulA (Sez_0820): Pullulanase (EC 3.2.1.41)
Operon arcA-SPy1546-arcB
  Site: AAGAAAACGTATACAA at -179 (score 4.6)
  arcA (Sez_0568): Arginine deiminase (EC 3.5.3.6)
  SPy1546 (Sez_0569): Predicted acetyltransferase (EC 2.3.1.-)
  arcB (Sez_0570): Ornithine carbamoyltransferase (EC 2.1.3.3)
Operon SPy1603-mngB
  Site: TTGTAAACCTTTTCTA at -94 (score 4.5)
  SPy1603 (Sez_1509): Conserved hypothetical protein
  mngB (Sez_1510): 2-O-(6-phospho-mannosyl)-D-glycerate hydrolase (EC 3.2.1.170)
